# gamma-glutamylcysteine:NADP+ oxidoreductase
KEGG reaction R02742

Equation
2 gamma-L-Glutamyl-L-cysteine + NADP+ <=> Bis-gamma-glutamylcystine + NADPH + H+

Compounds
* NADPH (C00005, C21H30N7O17P3)
* NADP+ (C00006, C21H29N7O17P3)
* H+ (C00080, H)
* gamma-L-Glutamyl-L-cysteine (C00669, C8H14N2O5S)
* Bis-gamma-glutamylcystine (C03646, C16H26N4O10S2)

Substrate-product pairs
* NADPH / NADP+ (RC00001)
* gamma-L-Glutamyl-L-cysteine / Bis-gamma-glutamylcystine (RC00011)

Pathways
* Glutathione metabolism (map00480)
* Metabolic pathways (map01100)

Enzymes
* bis-gamma-glutamylcystine reductase (EC 1.8.1.13)

Orthologs
* bis-gamma-glutamylcystine reductase (K03423)

Cross-references
* RHEA: 11983
